1-hexadecyl-2-acetyl-glycero-3-phosphocholine
Homo sapiens, Comparative Toxicogenomics Database, MeSH C037145

Interactions in context:
- 1-hexadecyl-2-acetyl-glycero-3-phosphocholine inhibits the reaction [Dihydrotestosterone inhibits the reaction [TGFB1 protein results in increased expression of IL25 protein]] (PMID 35982617)
- 1-hexadecyl-2-acetyl-glycero-3-phosphocholine inhibits the reaction [Dihydrotestosterone inhibits the reaction [TGFB1 protein results in increased expression of IL33 protein]] (PMID 35982617)
- 1-hexadecyl-2-acetyl-glycero-3-phosphocholine inhibits the reaction [Dihydrotestosterone inhibits the reaction [TGFB1 protein results in increased expression of MAPK1 protein]] (PMID 35982617)
- 1-hexadecyl-2-acetyl-glycero-3-phosphocholine inhibits the reaction [Dihydrotestosterone inhibits the reaction [TGFB1 protein results in increased expression of MAPK3 protein]] (PMID 35982617)
